Pathway figure: CircRNAs regulate PI3K/AKT/mTOR signaling in cardiovascular diseases (By Biorender)
Paper: Circular RNA-mediated regulation of key signaling pathways in cardiovascular diseases: a review. Qianhui You, et al. J Adv Res. 2026 Jun;84(NA). PMC13227258, F5
Possible Homo sapiens genes, matched automatically to the figure's text: VEGFA, PTEN, HNRNPA2B1, PDK1, NOS3, BAD

Caption: CircRNAs regulate PI3K/AKT/mTOR signaling in cardiovascular diseases (By Biorender). CircRNAs broadly regulate the PI3K/AKT pathway through varied interactions, impacting cardiovascular disease outcomes. PI3K activation converts PIP2 to PIP3, initiating AKT phosphorylation. Activated AKT modulates downstream targets that regulate cell proliferation, migration, and invasion in cardiovascular diseases
